# RALFL34
Organism: Arabidopsis thaliana
Protein name: Protein RALF-like 34

Receptors in cell-cell communication lists:
1. ANX1 (Receptor-like protein kinase ANXUR1): listed by PlantPhoneDB; from literature
2. ANX2 (Receptor-like protein kinase ANXUR2): listed by PlantPhoneDB; from literature
3. AT2G21480: listed by PlantPhoneDB; from literature
4. AT4G39110: listed by PlantPhoneDB; from literature
5. ZIP11 (Zinc transporter 11): listed by PlantPhoneDB; from STRING